Candidate Homo sapiens genes, from OCR of the figure and alias matching: RDH10, ITPRIPL2, ECM2, CYP2E1, DNTTIP2, MYOC, KRT4, INMT, ASPN, MAOB, KRT16, OGN, GNL3L, MST1, RAB23, LMF1, BCHE, SMAD7, SPPL2B, TSNAX, PPIB, LRRC2, LTBP2, ENPP2, KRT7, COMP, MYCN, FOXE1, POSTN, TSN, FGG, TMEM201, ITPKC, SPP1, NR2F2, ACTA2, HS3ST2, SBSPON, SDC1, HOXA2, PDF, MMP1, RND1, ZNF652, PRRG4, LIF, ATM, CSF3, TNFRSF17, ROBO2, AKAP12, SLIT2, PAX4, PLN, FDCSP, PRRT2, FCRLA, SOX4, MPLKIP, SUMO1, TANK, AGER, CIRBP, OGT, PHLDA2, EDNRB, CRHR2, GFPT2, FOLH1, EFS, SPAST, HTR2B, F2RL3, LDB2, PFKFB3, SPOPL, FIBIN, ITM2A, SRSF3, HMCN1, MED21, DST, ANKMY2, ARHGAP26, CBLN4, AGR3, SBF2, SLC20A2, DDR2, SFN, ACTG2, CYCS, IRX3, PTCH1, HSPB3, CXCL13, PTX3, GGH, CX3CR1, CHMP4B, SCN4B, DKK2, KIAA2012, SLC43A2, SLC35A1, MRPL47

Paper: PMC6756575
Pathway figure: Roundabout signaling pathway involved in the pathogenesis of COPD by integrative bioinformatics analysis
